RPS2P46 (Homo sapiens): relations recorded in Comparative Toxicogenomics Database

RPS2P46 is affected by acrylamide [PMID 32763439]; methylparaben [PMID 31745603]; perfluorooctane-1-sulfonic acid [PMID 27153767].